10-Deoxygeniposidic acid (cpd08483) in ModelSEED biochemistry

formula C16H21O9, charge -1, mass 357.0; SMILES CC1=CC[C@@H]2C(C(=O)[O-])=CO[C@@H](O[C@@H]3O[C@H](CO)[C@@H](O)[C@H](O)[C@H]3O)[C@H]12; InChIKey HOKQPTUPMSNUAF-OGJQONSISA-M

Synonyms: 10-deoxygeniposidate

KEGG C11672; MetaCyc CPD-22368

Formed in:
- Loganate => H2O + 10-Deoxygeniposidic acid (rxn04127)
Consumed in:
- 10-Deoxygeniposidic acid => Geniposidic acid (rxn04128)